Pathway figure: Double-labeled trioses produced through the metabolism of [U-13C3]glycerol in the TCA cycle
Paper: An Oral Load of [13C3]Glycerol and Blood NMR Analysis Detect Fatty Acid Esterification, Pentose Phosphate Pathway, and Glycerol Metabolism through the Tricarboxylic Acid Cycle in Human Liver. Eunsook S. Jin, et al. J Biol Chem. 2016 Sep 2;291(36):19031-19041. PMC5009274, F6

Caption: Double-labeled trioses produced through the metabolism of [U-13C3]glycerol in the TCA cycle. After phosphorylation, [U-13C3]glycerol may be further metabolized to [U-13C3]pyruvate entering the TCA cycle. a, the entry of [U-13C3]pyruvate through pyruvate carboxylase produces [1,2,3-13C3]oxaloacetate, which equilibrates with the symmetric fumarate pool, producing both [1,2,3-13C3]- and [2,3,4-13C3]oxaloacetate. These oxaloacetate isotopomers may exit the TCA cycle through PEP carboxykinase generating [U-13C3]PEP and [2,3-13C2]PEP. b, the entry of [U-13C3]pyruvate through pyruvate dehydrogenase generates [U-13C2]acetyl-CoA. The condensation of [U-13C2]acetyl-CoA and oxaloacetate produces [4,5-13C2]citrate and [4,5-13C2]α-ketoglutarate. After decarboxylation and experiencing a symmetric fumarate pool, [1,2,-13C2]- and [3,4-13C2]oxaloacetate are produced. These isotopomers become [1,2-13C2]PEP and [3-13C1]PEP through PEP carboxykinase. Open circle, 12C; black circle, 13C; green circle, 13C after metabolism through the TCA cycle. kG, ketoglutarate; OAA, oxaloacetate; PC, pyruvate carboxylase; PDH, pyruvate dehydrogenase; PEPCK, phosphoenolpyruvate carboxykinase.
